Pathway figure: Low Molecular Weight Heparin Improves the Inflammatory State of Acute Sinusitis Rats Through Inhibiting the TLR4-MyD88-NFKB Signaling Pathway
Paper: Low Molecular Weight Heparin Improves the Inflammatory State of Acute Sinusitis Rats Through Inhibiting the TLR4-MyD88-NF-κB Signaling Pathway. Tong Wu, et al. Front Pharmacol. 2021;12:726630. PMC8635784, F5
Candidate Homo sapiens genes, from OCR of the figure and alias matching: TLR4, MYD88, IRAK4, IRAK1

Caption: Diagram for inhibition of TLR4-MYD88-NF-κB by LMWH.
